Olfr1094 (MGI:MGI:3030928)
Organism: Mus musculus
Type: Gene Ontology causal activity model

Annotated activities:
- Or5t9 acts causally upstream of or within G protein-coupled receptor signaling pathway [sequence alignment: PMID 14611657]
- Or5t9 acts causally upstream of or within sensory perception of smell [sequence alignment: PMID 14611657]
- Or5t9 has olfactory receptor activity [sequence alignment: PMID 14611657]
Other statements:
- Or5t9 (located in membrane) [sequence alignment: PMID 14611657]